Reactions with no subsystem in Escherichia coli UM146
Subsystem of iUMN146_1321, a genome-scale metabolic model of Escherichia coli UM146. It holds 25 reactions and 29 genes.

1. N-Acetylneuraminate pyruvate-lyase, EC 2.5.1.56
   N-Acetyl-D-mannosamine + H2O + Phosphoenolpyruvate -> N-Acetylneuraminate + Phosphate  (cytosol)
   Genes: neuB
   Rhea 19275, 19273; KEGG R01804; MetaNetX MNXR95297

2. CTP:N-acylneuraminate cytidylyltransferase, EC 2.7.7.43
   N-Acetylneuraminate + CTP -> CMP-N-acetylneuraminate + Diphosphate  (cytosol)
   Genes: UM146_01625
   KEGG R01117; MetaNetX MNXR95295

3. Acyl-CoA dehydrogenase (hexadecanoyl-CoA)
   NAD+ + Palmitoyl-CoA (n-C16:0CoA) -> H+ + Trans-Hexadec-2-enoyl-CoA + NADH  (cytosol)
   Genes: fadE [UM146_16100]
   Rhea 46074, 46073; MetaNetX MNXR95316

4. Nicotinate D-ribonucleotide synthase (ATP), EC 2.7.1.173
   ATP + Nicotinate D-ribonucleoside -> ADP + H+ + Nicotinate D-ribonucleotide  (cytosol)
   Genes: UM146_19955 or UM146_19950 or UM146_19960
   Rhea 25571, 25570; KEGG R03347; MetaNetX MNXR101960

5. URFGTT, EC 2.1.1.163, 2.1.1.201
   2-Octaprenyl-6-methoxy-1,4-benzoquinone + S-Adenosyl-L-methionine -> 2-Octaprenyl-3-methyl-6-methoxy-1,4-benzoquinone + S-Adenosyl-L-homocysteine + H+  (cytosol)
   Genes: ubiE [UM146_19430]
   Rhea 26464, 26463; KEGG R04990; MetaNetX MNXR105158

6. Acyl-CoA dehydrogenase (decanoyl-CoA), EC 1.3.99.3
   Decanoyl-CoA (n-C10:0CoA) + NAD+ -> Trans-Dec-2-enoyl-CoA + H+ + NADH  (cytosol)
   Genes: fadE [UM146_16100]
   MetaNetX MNXR95311

7. Arabino-3-hexulose-6-P Isomerase
   Arabino-3-hexulose-6-P -> D-Fructose 6-phosphate  (cytosol)
   Genes: UM146_19310
   MetaNetX MNXR95621

8. Acyl-CoA dehydrogenase (hexanoyl-CoA), EC 1.3.1.44
   H+ + Trans-Hex-2-enoyl-CoA + NADH -> Hexanoyl-CoA (n-C6:0CoA) + NAD+  (cytosol)
   Genes: fadE [UM146_16100]
   MetaNetX MNXR95308

9. Acyl-CoA dehydrogenase (octanoyl-CoA), EC 1.3.99.3
   NAD+ + Octanoyl-CoA (n-C8:0CoA) -> H+ + NADH + Trans-Oct-2-enoyl-CoA  (cytosol)
   Genes: fadE [UM146_16100]
   MetaNetX MNXR95310

10. Acyl-CoA dehydrogenase (tetradecanoyl-CoA), EC 1.3.99.3
   NAD+ + Tetradecanoyl-CoA (n-C14:0CoA) -> H+ + NADH + Trans-Tetradec-2-enoyl-CoA  (cytosol)
   Genes: fadE [UM146_16100]
   MetaNetX MNXR95315

11. Nicotinamide ribonucleotide phosphohydrolase, EC 3.1.3.5, 3.1.3.-
   H2O + NMN -> Phosphate + N Ribosylnicotinamide  (cytosol)
   Genes: UM146_19955 or UM146_19950 or UM146_19960
   Rhea 30816, 30818; KEGG R02323; MetaNetX MNXR101970

12. 3-hydroxyisobutyryl-CoA hydrolase, EC 3.1.2.4
   (S)-3-Hydroxyisobutyryl-CoA + H2O -> 3-Hydroxy-2-methylpropanoate + CoA + H+  (cytosol)
   Genes: UM146_21295 or UM146_20375
   MetaNetX MNXR137943

13. (S)-Malate:(acceptor) oxidoreductase, EC 1.1.5.4
   FAD + L-Malate -> FADH2 + Oxaloacetate  (cytosol)
   Genes: UM146_05750
   Rhea 31291, 31292; KEGG R01257; MetaNetX MNXR97508

14. S-adenosylmethione:2-demethylmenaquinone methyltransferase
   2-Demethylmenaquinone 8 + S-Adenosyl-L-methionine -> S-Adenosyl-L-homocysteine + H+ + Menaquinone 8  (cytosol)
   Genes: ubiE [UM146_19430]
   MetaNetX MNXR95823

15. Pyruvate dehydrogenase (dihydrolipoamide dehydrogenase) reversible, EC 1.8.1.4
   Dihydrolipoamide C8H17NOS2 + NAD+ -> H+ + Lipoamide C8H15NOS2 + NADH  (cytosol)
   Genes: UM146_20425
   Rhea 33059, 33060; KEGG R01698; MetaNetX MNXR100066

16. Phenylpyruvate:oxygen oxidoreductase (hydroxylating,decarboxylating), EC 1.13.11.27
   O2 + Phenylpyruvate -> 2-Hydroxyphenylacetate + CO2  (cytosol)
   Genes: UM146_21300
   Rhea 31107, 31109; KEGG R01372; MetaNetX MNXR126511

17. Cellobiose transport via PEP:Pyr PTS
   Cellobiose [extracellular space] + Phosphoenolpyruvate [cytosol] -> 6-Phospho-beta-D-glucosyl-(1,4)-D-glucose [cytosol] + Pyruvate [periplasm]
   Genes: UM146_09335
   MetaNetX MNXR96589

18. 2,3-dehydroadipyl-CoA hydratase, EC 4.2.1.17
   2,3-dehydroadipyl-CoA + H2O -> (3S)-3-Hydroxyadipyl-CoA  (cytosol)
   Genes: fadB [UM146_19485] or fadJ [UM146_05110]
   Rhea 34864, 34866; MetaNetX MNXR97357

19. Diguanylate cyclase
   2 GTP -> Cyclic diguanosine monophosphate + 2 Diphosphate  (cytosol)
   Genes: dgc6 or dgc1 or dgc2 or dgc7 or yedQ or dgc3 or dgc4 or dgc5
   MetaNetX MNXR97353

20. 6 deoxy 5 ketofructose 1 phosphate synthase 2 (from fdp), EC 2.2.1.11
   D-Fructose 1,6-bisphosphate + Methylglyoxal -> 6-deoxy-5-ketofructose 1-phosphate + Glyceraldehyde 3-phosphate  (cytosol)
   Genes: fbp2
   Rhea 31912, 31914; KEGG R10049; MetaNetX MNXR97488

21. LPS heptose kinase II (LPS core synthesis)
   ATP + Heptosyl-phospho-heptosyl-heptosyl-kdo2-lipidA -> ADP + H+ + Phospho-heptosyl-phospho-heptosyl-heptosyl-kdo2-lipidA  (cytosol)
   Genes: rfaY
   MetaNetX MNXR138512

22. Glucosyltransferase II (LPS core synthesis)
   Galactosyl-glucosyl-inner core oligosaccharide lipid A + UDPglucose -> Glucosyl-galactosyl-glucosyl-inner core oligosaccharide lipid A + H+ + UDP  (cytosol)
   Genes: rfaI
   MetaNetX MNXR143138

23. Glucosyltransferase III (LPS core synthesis)
   Glucosyl-galactosyl-glucosyl-inner core oligosaccharide lipid A + UDPglucose -> Glucosyl-glucosyl-galactosyl-glucosyl-inner core oligosaccharide lipid A + H+ + UDP  (cytosol)
   Genes: UM146_18285
   MetaNetX MNXR143139

24. Acyl-CoA dehydrogenase (dodecanoyl-CoA)
   Dodecanoyl-CoA (n-C12:0CoA) + NAD+ -> Trans-Dodec-2-enoyl-CoA + H+ + NADH  (cytosol)
   Genes: fadE [UM146_16100]
   Rhea 45409, 45408; MetaNetX MNXR95313

25. L-sorbosone dehydrogenase
   NADP+ + D-Sorbitol 6-phosphate -> H+ + NADPH + Sorbose 1-phosphate  (cytosol)
   Genes: UM146_20190
   MetaNetX MNXR104278